Relations of Homo sapiens UCHL3 in PhosphoSitePlus, through Pathway Commons

UCHL3 has its phosphorylation controlled by ATM [PMID 17525332, 21712546, 25159151, 27941124, 36142702].